SOK2 regulon (part 1 of 2)
Saccharomyces cerevisiae S288c, YEASTRACT+

Systematic name: YMR016C
Product: Sok2p
Targets: 2566 genes: 1059 with DNA binding evidence, 1992 with expression evidence, 485 with both
Sign: positive means that the factor raises the gene's expression

Chip-on-chip (direct evidence; Borneman 2006, PMID 16449570). Strain S288c. Genes bound (1):
SAK1

ChIP (direct evidence; Borneman 2006, PMID 16449570). Strain S288c. Condition: Low nitrogen (SLAD) medium. Genes bound (1):
YIR020C

ChIP (direct evidence; Kahana 2010, PMID 20739709). Strain S288c. Condition: SD medium. Genes bound (1):
IME1

lacZ - wt vs mutant promoter sequence (direct evidence; Pautasso 2014, PMID 24530423). Strain S288c. Condition: Heat shock. Genes positively regulated (1):
TPK1

Multiplex calling card analysis (direct evidence; Mayhew 2014, PMID 25009286). Strain S288c. Condition: Nitrogen starvation. Genes bound (1):
FLO11

ChIP (direct evidence; Tam 2020, PMID 32385261). Strain SK1. Condition: Cells grown until pre-sporulation stage and were shifted to YP medium. Genes bound (1):
IME1

ChIP (direct evidence; Tam 2020, PMID 32385261). Strain SK1. Condition: Exponential cells; nutrient rich conditions. Genes bound (1):
IME1

ChIP (direct evidence; Tam 2020, PMID 32385261). Strain SK1. Condition: Shift from rich medium to pre-sporulation medium (SPO), 0 hours timepoint. Genes bound (1):
IME1

Chip-on-chip (direct evidence; Lee 2002, PMID 12399584). Strain S288c. Condition: YPD medium; mid-log phase. Genes bound (74):
TDA8, MEC1, MCM7, SAF1, RRP7, SRB8, GIT1, SOR2, HXT15, PRM7, BSC1, RAD55, TVP15, YAP6, APT2, YRF1-1, DLD3, HXT13, YEF1, UTR2, ZRG8, YER034W, ACA1, AGP3, GYP8,
MRP13, YGR107W, PRE9, SOL4, MGA1, WSC4, GPA1, HXT1, YHR095W, ORC6, IMA3, RPI1, YIR020C, YJL220W, IMA5, MTC1, AAD10, YJR157W, HXT16, SOR1, PEX1, YKL162C-A, KTI12, PRI2, LAC1,
PIG1, BER1, FET4, YNL337W, MGS1, IMA2, HXT11, STI1, GAC1, RNY1, CMR3, YPR014C, SWH1, RPL23A, PIN4, YBL044W, PET9, YBL029W, RER2, HXT12, SNR4, YNCG0008W, YNCM0027W, YNCG0046W

Chip-on-chip (direct evidence; Horak 2002, PMID 12464632). Strain S288c. Condition: YPD medium; mid-log phase. Genes bound (116):
CWH43, YCR018C-A, SLM5, RHB1, FEN2, PHO87, AAD4, HEM3, DHH1, DPB4, EMI2, YDR544C, YEL075C, YEL074W, UBC8, YGL260W, VEL1, PMR1, MON1, SHY1, YGR130C, FHN1, PHB1, ECL1, RPL24B,
LSC2, YHL050C, PAU13, SNF6, AIM17, DUR3, ARD1, YHR054C, CUP1-2, ERG7, SFB3, YHR112C, YHR138C, PPX1, IMA3, UBP7, DAL1, YIR040C, PAU15, YIR042C, RFA3, APL1, HIT1, VPS25, MET5,
THI11, APE2, RRN3, YKL091C, MLP1, VBA5, YLL065W, ALT1, YPT6, GLO1, SUB1, GYL1, PFK2, RPS10B, YMR321C, ERR3, YMR324C, YRF1-6, YNL338W, YNL337W, RPS19B, RIM21, WSC2, YGP1, RPC31,
MIC27, TOP2, TPM1, COG6, YNL018C, MRP7, COS10, PAU6, FRE7, HRT1, PRE6, ROD1, HMS1, HIR2, RAT1, TCB1, CRC1, VAM3, ORT1, RUP1, YRM1, SER1, YOR186W, ULS1, SNF2,
YOR296W, SLY41, NOP58, MEK1, FEX1, PAU22, ERR2, HSP32, CDC60, YPL150W, YPR002C-A, YPR027C, GLN1, ATG11, TKL1, YAR009C

Chip-on-chip (direct evidence; Horak 2002, PMID 12464632). Strain S288c. Genes bound (107):
MAK32, SOR2, HXT15, THI13, YDL242W, HO, STE7, GRX3, KIN1, GRH1, HLR1, YRF1-1, GLC3, HXK1, YFR057W, YPS5, CUP2, RPS2, YGL034C, HOP2, PDC6, CTT1, DAM1, PEX4, GPC1,
BIO2, YHL049C, COS8, PXP3, RPS20, SPO13, YHK8, OSH3, TRA1, APE4, SMN1, YIL177C, VTH1, PRK1, RPL34B, DAL4, YJL225C, PAU1, VTH2, CPS1, RPC17, POL31, URA8, IML1, DAN4,
DAL5, YJR157W, YKL162C-A, RPS27A, SSH4, CUE2, OSI1, ESL2, GEX2, YLL067C, YLL066C, XDJ1, YLR460C, PAU4, YLR462W, YML133C, COS3, YML003W, YET2, MRPL24, YMR206W, PEP5, PAU19, COS1, MSB3,
CAF40, POP3, YNL150W, TCB2, NIS1, YNL040W, BCL1, YNL034W, HRB1, ACC1, AAD15, BDS1, GRE2, GAS4, YOR019W, HSP10, CKB2, GYP1, YVC1, RAS1, DCS2, TUF1, YPK9, TFB6, YRF1-7,
CMR3, VMA13, ATP8, CDC15, DFP1, UIP3, YIL171W

Chip-on-chip (direct evidence; Harbison 2004, PMID 15343339). Strain S288c. Genes bound (73):
FLO9, AAD3, SOR2, HXT15, ENA1, RSM10, SED1, YAP6, GIC2, HXT6, APT2, YDR442W, YHP1, PPN1, DSF1, HXT13, UTR2, MNN1, MIG3, ZRG8, YER034W, ACA1, HXK1, RCK1, KEL2,
MGA1, RPI1, RHO3, SGA1, YIR020C, IMA4, HXT9, SET4, IME1, RSF2, HXT16, SOR1, PIR1, KTI12, HAP4, YKL097C, CWP2, MSN4, MMO1, FLO10, IZH3, EXG1, FKS1, SPO20, AAC1,
RPL15B, NCW1, GID8, GAT2, RPS3, CPR8, YOR050C, YOR082C, LPX1, PDR5, GAC1, FAA1, PDR12, LCL1, SKS1, YPL025C, RMI1, CMR3, BDH2, COR1, YBL044W, ECM13, YBL029W

Chip-on-chip (direct evidence; Borneman 2006, PMID 16449570). Strain S288c. Condition: Low nitrogen (SLAD) medium. Genes bound (245):
TDA8, YAL064W, FLO9, MCM7, DUR12, YBR209W, PMP1, GIT1, SOR2, PRR2, YDL211C, UGA4, MRX19, PSA1, KNH1, STP4, SIT4, BSC1, DIA3, GPD1, SNQ2, SED1, CCW22, ADK1, YAP6,
GIC2, HXT7, APT2, GUK1, NHX1, SNA2, DSF1, CAN1, NPR2, SEC3, NTF2, YER010C, TIR1, AFG3, MIG3, ZRG8, YER034W, EDC2, ERG28, ACA1, SPO73, CAJ1, HIS1, RRT13, ALD5,
RPS24A, PTP3, AIM10, DOT6, PUP3, RAD51, SHC1, SSA4, PEA2, SPI1, PET122, OXA1, YER158C, YRF1-2, YFL064C, YFL063W, COS4, AQY3, DAK2, IGD1, QCR6, HXK1, IRC7, RCK1, MET13,
TOS8, FMP48, RRP46, TPC1, RNR4, TIM13, CRH1, HIP1, TOS2, PET54, KEL2, MGA1, SLH1, SCW4, COS6, RIM4, DUR3, RPS20, LEU5, TIM10, ERG11, VPS29, RPF1, HXT1, HXT5,
PAL2, EGD2, MDM31, IMA3, POG1, RPI1, RHO3, HOS4, XBP1, YIL100W, SGA1, PCI8, RGI2, VHR1, PDR11, TIR3, FAA3, FLO11, MRS1, IMA4, HXT9, IMA5, HXT8, TIF2, NCA3,
ASF1, YJL107C, IME2, YJL027C, RNR2, TDH2, MET3, IME1, RSF2, THI11, HXT16, KTI12, HAP4, YKL097C, CWP2, PHD1, IXR1, YLL066C, CCW12, HOG1, ATG39, MRPL15, YML133C, YML131W, NUP116,
MOT3, ISF1, GID8, GAT2, RTP1, SCW10, FKS3, YNL235C, YNL234W, RHO5, RPS3, YGP1, PGA2, ASI3, PHO91, YNR014W, CPR8, IMA2, HXT11, DDR2, RPS15, RPP2A, TOS7, AHC1, HST3,
CIN5, DFG16, CRS5, HMS1, STD1, RSB1, TMC1, RKI1, RPS7A, NUP1, KTR1, CRC1, RAS1, RGS2, GAC1, WTM1, YOR268C, PAC1, MBF1, BUD7, SPS4, SFG1, COT1, HSH49, SNC2,
PDR10, TYE7, PUT4, CIN1, PAU21, SAM3, CUP9, KES1, POC4, ISU1, YPL068C, ALD6, LCL1, ARO7, YPR063C, ROX1, AQY1, YPR202W, GDH3, BDH2, AIM2, CYC3, CDC19, SSA1, EFB1,
FLO1, YAR061W, YAR066W, MIX23, PET9, YBL029C-A, ACH1, SCT1, NRG2, BAP2, UBC4, TEC1, PRY3, UBX6, YPL276W, YIL171W, GIP2, YOL155W-A, YOR032W-A, MNC1

Chip-on-chip (direct evidence; Workman 2006, PMID 16709784). Strain S288c. Genes bound (62):
FLO9, SSE2, NPL4, KTA1, YCL042W, YDL038C, GPM2, NTH1, DSF1, HXT13, HPA3, UTR2, ACA1, SPO73, MAG1, TMT1, AAD16, HSP12, ARI1, SCW11, SCM4, YGR079W, ATF2, RNR4, YHR210C,
FLO5, RPI1, RHO3, FLO11, MRS1, IMA5, HXT8, TIF2, PHD1, NFG1, SAM1, INA1, YLR460C, HMG1, GLO1, HXT2, SOK2, SPO20, PEX9, FET4, EGT2, NIS1, ASI3, IMA2, HXT11,
CIM1, DIP5, CMR3, YPR015C, GDH3, YBL029C-A, YBL029W, FMP23, YBR053C, BET4, YHR212W-A, YLR412C-A

Chip-on-chip (direct evidence; Borneman 2007, PMID 17638031). Strain S288c. Genes bound (509):
TDA8, YAL064W, FLO9, CYC8, RAD16, ICS2, AMN1, MCM7, DUR12, ERV15, AAG1, ARO4, SPO23, HSP30, GIT1, SOR2, HXT15, THI13, WHI4, PRR2, PCL2, SYO1, PSA1, KNH1, STP4,
SIT4, BSC1, SNQ2, ENA1, RSM10, NRG1, HEM13, IPT1, SNF11, TPS2, SED1, SLU7, VTC5, GIS1, MRX16, HSP78, YAP6, SUR2, GIC2, SSF2, HXT7, HXT6, HXT3, ATO3, EFT2,
SAC7, PPM1, PPZ2, APT2, YHP1, PPN1, PKH1, IZH1, GNP1, SMT3, SNA2, HLR1, YRF1-1, YEL075C, DSF1, HXT13, HPA3, SIT1, CAN1, NPR2, PRB1, SOM1, PCM1, GLY1, IES6,
UTR2, ANP1, UTR5, URA3, TIM9, PMP2, GTT3, GCN4, MIT1, IRC22, MNN1, YER010C, TIR1, AFG3, SPC25, ISC1, SBH2, GPA2, MIG3, ZRG8, YER034W, ARB1, PHM8, ERG28, ACA1,
SPO73, PIC2, FCY2, GPP2, THO1, VHR2, ARG56, ALD5, PTP3, DOT6, SHC1, FLO8, SWI4, LSM4, COM2, RPS26B, FTR1, LSM5, PEA2, SPI1, YER158C, CCA1, RPH1, BMH1, YER189W,
YFL064C, COS4, YFL051C, MDJ1, HSP12, HXK1, IRC7, MIG2, RAD54, SUT1, RCK1, TOS8, PYC1, RIM8, PNC1, VIR1, MSB2, YGR035C, BUD9, FMP48, ERG25, PIL1, MEP1, YGR122W, VSB1,
TPO2, CBF2, RTS3, TIF4631, RNR4, TIM13, RTA1, RPS0A, KEL2, PFK1, MGA1, PUP2, ENO1, SCW4, IMA1, MAL13, COS6, YRF1-3, YHL049C, PAU13, DFP4, OCA5, WSC4, RIM101, YHL026C,
SNF6, RIM4, DUR3, RPS20, STE20, SHU1, MRP4, ERG11, YHR022C, MYO1, YHR033W, FSH1, HTD2, PCL5, HXT4, HXT1, HXT5, SPS100, YHR140W, ENO2, ROF1, SKN7, YHR210C, FLO5, YHR218W,
YIL177C, IMA3, CSS1, SIM1, POG1, QDR2, RPI1, RHO3, PRM5, HIS5, POR2, SDP1, XBP1, SGA1, RGI2, VHR1, YIL055C, GPP1, SYG1, MET30, PIG2, PDR11, TIR3, EST3, FAA3,
GAT4, VLD1, FLO11, MRS1, DAL1, DAL4, DAL2, DAL7, GTT1, YJL225C, IMA4, HXT9, IMA5, HXT8, OPT1, PEX2, CIS3, TIF2, NCA3, ASF1, YJL107C, IME2, SET4, RNR2, TDH2,
MET3, IME1, RPL43B, YJR115W, RSF2, DAL5, THI11, HXT16, SOR1, MNN4, PTK1, MTR2, ASH1, FAS1, PIR1, PIR3, KTI12, HAP4, CWP2, CWP1, YJU2, YKL063C, MSN4, PHD1, IXR1,
MAE1, TFA1, KAE1, GAP1, UTH1, YKR075C, ECM4, SRP40, PTR2, PCK1, FLO10, YLL067C, YLL066C, YLL056C, YCT1, AQY2, TPO1, IZH3, PDC1, NRS1, CCW12, HOG1, PDC5, PUT1, RNH203,
YLR179C, SAM1, ECM22, THI7, NDL1, HAP1, YLR257W, YLR278C, ATP14, YLR297W, EXG1, ATG39, MRPL15, FKS1, YLR462W, YRF1-5, YML133C, COS3, RPM2, UFO1, HMG1, PLB1, ADI1, HXT2, ERG5,
SOK2, SPO20, MSN2, MOT3, ISF1, ADH3, LAF1, RPL15B, NCW1, GID8, GAT2, NDE1, DDR48, ICY1, CLN1, HOR7, YMR265C, RSN1, CAT8, GPI12, SCW10, FKS3, FET4, YRF1-6, ZWF1,
YNL234W, YNL194C, YNL193W, CHS1, RHO5, RPS3, YGP1, MPF1, MEP2, ESBP6, NAF1, TCB2, SUN4, AQR1, PBI2, HEF3, RCF2, CPR8, MAN2, IMA2, HXT11, YGK3, RPL25, ZEO1, ADH1,
PHM7, DDR2, TIR2, AUS1, HSP10, DFG16, HMS1, RSB1, YOR062C, RPL3, OST3, RGS2, PNS1, GAC1, WTM1, ENV9, SRL1, TPO4, MOD5, MCH5, SPS4, SFG1, FAA1, HSH49, TYE7,
REV1, PUT4, CIN1, GDH1, YRF1-7, DIP5, USV1, CUP9, GIP3, ISU1, EEB1, YPL068C, HTC1, RGL1, ALD6, PDR12, LCL1, DIG1, CAM1, SKS1, RMI1, IRC15, SWI1, HST2, CIP1,
SUT2, CMR3, YPR015C, SDD4, YPR063C, ROX1, MEP3, YPR148C, NCE102, TPO3, TDA6, YPR172W, AQY1, GDH3, BDH2, ACS1, FLC2, CLN3, CYC3, CDC19, FUN19, POP5, MYO4, FRT2, MAK16,
PMT2, SSA1, EFB1, KTD1, YAT1, FLO1, YAR064W, YBL111C, COR1, YBL044W, ECM13, FUI1, PRE7, YBL029C-A, YBL029W, GAL10, GAL1, OLA1, NRG2, TIP1, HSP26, SLM4, ECM33, YBR085C-A, PRY1,
ICS3, NET1, UBX6, MHP1, VPS53, YBR219C, YDR524C-B, YER053C-A, YER188C-A, YGL007C-A, YGL006W-A, YGR035W-A, YGR121W-A, YHL015W-A, YHR022C-A, YHR212W-A, YHR213W-A, YIL046W-A, YIR018C-A, YKL096C-B, YLL066W-B, TAR1, YLR466C-B, GIP2, CMC4,
YOL166W-A, YOR032W-A, YOR161C-C, YOR316C-A, YOR376W-A, YOR394C-A, YRF1-8, SPO24, YJL047C-A

ChIP-exo (direct evidence; Rossi 2021, PMID 33692541). Strain BY4741. Condition: YPD medium, 25.C. Genes bound (408):
YAL064W, TEF2, ICS2, AMN1, SMP1, MCM7, COS111, PYC2, AAG1, THI2, SRD1, YCR022C, YCR025C, BUD31, GIT1, SOR2, HXT15, PRR2, PSA1, SIT4, PRM7, BSC1, GPD1, GAL3, SNQ2,
RPL4B, ENA1, NRG1, HEM13, BAP3, HEM12, RAD55, SED1, AHA1, YAP6, SWM1, YDR274C, TLD1, GIC2, TFB1, PDR15, APT2, SSN2, YHP1, PPN1, TRS31, IZH1, GNP1, SMT3, API2,
SNA2, FIT1, STL1, YEL067C, HPA3, SIT1, PRB1, GLY1, IES6, UTR2, ANP1, UTR5, HYP2, MTC7, MCM3, GCN4, YEL008W, MIT1, TIR1, GPA2, MIG3, ZRG8, YER034W, ARB1, PHM8,
SPO73, HIS1, FCY2, PTP3, RAD51, SHC1, LSM5, YER158C, AGP3, ZNF1, GYP8, STE2, GAT1, MDJ1, YFL015C, HSP12, QCR6, PHO4, RCK1, RPL7A, HSF1, AFT1, PUS2, PYC1, OLE1,
OCH1, AGA2, BRP1, SNU71, YGR035C, CAX4, KSS1, BUD9, YGR050C, FMP48, ERG25, YGR067C, ART5, CLB1, TPO2, TDH3, SMI1, MGA1, SCW4, YHL041W, RPL8A, WSC4, RIM101, RIM4, DUR3,
GPA1, ERG11, ERC1, YHK8, FSH1, TRM5, PCL5, HXT4, HXT1, HXT5, SPL2, ARO9, SPS100, RPL42B, ENO2, YHR210C, YHR214W, PHO12, IMA3, POG1, RHO3, PRM5, SGA1, YIL055C, YIL054W,
GPP1, SYG1, FLO11, HXT9, YJL218W, REE1, IMA5, ELO1, CIS3, DAS1, URA2, SPT10, NCA3, PRM10, IME2, SET4, PAM16, YJL028W, YJL027C, TDH2, RSF2, YJR128W, EFM3, RPS4A, YJR146W,
HMS2, HXT16, SOR1, UBA1, MNN4, PTK1, LOT5, FAS1, YKL097C, CWP2, CWP1, MMO1, PHD1, IXR1, PRY2, YKR041W, UTH1, YKR075C, SRL3, PTR2, ESL2, PCK1, FLO10, YLL053C, AQY2,
FRE6, TPO1, PUF3, YEH1, IZH3, UBR2, ADE16, PDC1, STU2, ERG3, YLR108C, AHP1, CCW12, HOG1, SLS1, RRN5, YLR156W, YLR159W, YLR179C, SAM1, TUB4, CRR1, TOP3, THI7, BOP2,
RSO55, CTS1, YLR287C, ECM38, EXG1, ACO1, ATG39, MRPL15, FKS1, TAL1, ILV5, BER1, INA1, DIF1, CAR2, PHO84, YML122C, NAB6, ATR1, RPM2, UFO1, SUR7, PLB2, YMR007W, HXT2,
BUD22, SOK2, AAC1, NAT4, MOT3, YMR082C, YMR103C, YMR122C, NCW1, GID8, GAT2, NDE1, RGM1, ICY1, CLN1, YMR265C, PRM15, FKS3, YMR316C-A, YMR320W, PCL1, BSC4, LYP1, ZWF1, NAR1,
PDR16, ELA1, MGS1, PPN2, YNL146W, MFA2, LEU4, TPM1, NIS1, RPL9B, SUN4, IDH1, NCE103, ASI3, SIS1, BUD17, CPR8, DSE4, HXT17, MAN2, HXT11, TRM13, SHR5, ZEO1, YOL085C,
PHM7, MAM3, TIR2, CIN5, YOR029W, HMS1, GLO4, YOR062C, RAS1, RGS2, ATG40, PDR5, PNS1, ISU2, WTM2, WTM1, DFR1, ENV9, SRL1, HEM4, FAA1, YOR342C, TYE7, PUT4, FRE3,
DIP5, CLN2, ATG41, GUP2, KIP2, FRK1, GIP3, ISU1, CAR1, MOT1, HTC1, RGL1, PDR12, LCL1, DIG1, SKS1, RMI1, IRC15, HAL1, YPR015C, GLN1, YPR064W, ROX1, TEF1, CLB2,
ASN1, NCE102, AQY1, HPA2, CYC3, SSA1, EFB1, YAT1, YAR064W, YAR066W, PHO11, YBL044W, ECM13, FUI1, YBL029C-A, DSF2, RPL4A, NRG2, BAP2, TAT1, SLM4, ECM33, TEC1, PRY1, PRY3,
ICS3, NET1, UBX6, YJL043W, YBR219C, YCR024C-B, LYS20, YDR524C-B, YGR035W-A, YHL015W-A, YHR022C-A, YHR212W-A, YHR213W-A, YIL046W-A, YIR018C-A, MCO6, YLR156C-A, YLR285C-A, MIN3, CMC4, AMK1, YOR032W-A, YOR161C-C, COA2, SPO24,
YJL077W-B, YJL047C-A, YHR213W-B, YHR214C-E, YLR159C-A, YLR412C-A, MIN7, YJL077W-A

Northern blot - wt vs TF mutant (indirect evidence; Pan 2000, PMID 11046133). Strain MLY40a. Condition: Exponential-phase cells cultivated in nitrogen limited growth medium to induce pseudohyphal differentiation. Genes negatively regulated (1):
CTS1

lacZ - wt vs TF mutant (indirect evidence; Enjalbert 2004, PMID 15221454). Strain S288c. Condition: early exponential phase in a Δira1,2 background (strain with high PKA activity). Genes positively regulated (1):
GSY2

Northern blot - wt vs TF mutant (indirect evidence; Váchová 2004, PMID 15229222). Strain BY4742. Condition: Northern blot performed with sok2 deletion mutant colonies grown (13 days) in GM-agar (GM - 1% yeast extract, 3% glycerol, 2% agar, 30 mM CaCl2). Genes positively regulated (5):
ADY2, POX1, JEN1, ARG1, ICL2

Northern blot - wt vs TF mutant (indirect evidence; Váchová 2004, PMID 15229222). Strain BY4742. Condition: Northern blot performed with sok2 deletion mutant colonies grown (21 days) in GM-agar (GM - 1% yeast extract, 3% glycerol, 2% agar, 30 mM CaCl2). Genes positively regulated (5):
ADY2, POX1, JEN1, ARG1, ICL2

Northern blot - wt vs TF mutant (indirect evidence; Váchová 2004, PMID 15229222). Strain BY4742. Condition: Northern blot performed with sok2 deletion mutant colonies grown (28 days) in GM-agar (GM - 1% yeast extract, 3% glycerol, 2% agar, 30 mM CaCl2). Genes positively regulated (5):
ADY2, POX1, JEN1, ARG1, ICL2

Northern blot - wt vs TF mutant (indirect evidence; Váchová 2004, PMID 15229222). Strain BY4742. Condition: Northern blot performed with sok2 deletion mutant colonies grown (4 days) in GM-agar (GM - 1% yeast extract, 3% glycerol, 2% agar, 30 mM CaCl2). Genes positively regulated (5):
ADY2, POX1, JEN1, ARG1, ICL2

Northern blot - wt vs TF mutant (indirect evidence; Váchová 2004, PMID 15229222). Strain BY4742. Condition: Northern blot performed with sok2 deletion mutant colonies grown (7days) in GM-agar (GM - 1% yeast extract, 3% glycerol, 2% agar, 30 mM CaCl2). Genes positively regulated (1):
ADY2

Northern blot - wt vs TF mutant (indirect evidence; Váchová 2004, PMID 15229222). Strain BY4742. Condition: Northern blot performed with sok2 deletion mutant colonies grown (7 days) in GM-agar (GM - 1% yeast extract, 3% glycerol, 2% agar, 30 mM CaCl2). Genes positively regulated (4):
POX1, JEN1, ARG1, ICL2

Northern blot - wt vs TF mutant (indirect evidence; Váchová 2004, PMID 15229222). Strain BY4742. Condition: Northern blot performed with sok2 deletion mutant colonies grown (11 days) in GM-agar (GM - 1% yeast extract, 3% glycerol, 2% agar, 30 mM CaCl2). Genes negatively regulated (4):
TPO2, MSN4, DIA1, CMK2

Northern blot - wt vs TF mutant (indirect evidence; Váchová 2004, PMID 15229222). Strain BY4742. Condition: Northern blot performed with sok2 deletion mutant colonies grown (13 days) in GM-agar (GM - 1% yeast extract, 3% glycerol, 2% agar, 30 mM CaCl2). Genes negatively regulated (3):
TPO2, MSN4, CMK2

Northern blot - wt vs TF mutant (indirect evidence; Váchová 2004, PMID 15229222). Strain BY4742. Condition: Northern blot performed with sok2 deletion mutant colonies grown (4 days) in GM-agar (GM - 1% yeast extract, 3% glycerol, 2% agar, 30 mM CaCl2). Genes negatively regulated (4):
TPO2, MSN4, DIA1, CMK2

Northern blot - wt vs TF mutant (indirect evidence; Váchová 2004, PMID 15229222). Strain BY4742. Condition: Northern blot performed with sok2 deletion mutant colonies grown (7 days) in GM-agar (GM - 1% yeast extract, 3% glycerol, 2% agar, 30 mM CaCl2). Genes negatively regulated (4):
TPO2, MSN4, DIA1, CMK2

Northern blot - wt vs TF mutant (indirect evidence; Váchová 2004, PMID 15229222). Strain BY4742. Condition: Northern blot performed with sok2 deletion mutant colonies grown (21 days) in GM-agar (GM - 1% yeast extract, 3% glycerol, 2% agar, 30 mM CaCl2). Genes negatively regulated (2):
DIA1, CMK2

Northern blot - wt vs TF mutant (indirect evidence; Váchová 2004, PMID 15229222). Strain BY4742. Condition: Northern blot performed with sok2 deletion mutant colonies grown (11 days) in GM-agar (GM - 1% yeast extract, 3% glycerol, 2% agar, 30 mM CaCl2). Genes positively regulated (1):
ARG1

Northern blot - wt vs TF mutant (indirect evidence; Váchová 2004, PMID 15229222). Strain BY4742. Condition: Northern blot performed with sok2 deletion mutant colonies grown (28 days) in GM-agar (GM - 1% yeast extract, 3% glycerol, 2% agar, 30 mM CaCl2). Genes negatively regulated (1):
CMK2

lacZ - wt vs TF mutant (indirect evidence; van Dyk 2005, PMID 15466424). Strain S288c. Condition: SCD medium. Genes negatively regulated (1):
FLO11

 (Gur 2006, PMID 16449571). Strain S288c. Genes regulated, sign not stated (1):
TMC1

Microarray analysis - wt vs TF mutant (indirect evidence; Chua 2006, PMID 16880382). Condition: Cells grown in synthetic medium supplemented with 2% dextrose. Genes positively regulated (30):
SRO9, HIS4, YCR102C, YDL241W, UBC9, DLD3, YEN1, ADH4, ZRT1, HXK2, YGR035C, YHB1, MSR1, OYE2, PHO12, AUR1, YLR460C, APJ1, VAC7, HHF2, BRE5, ENB1, ZPS1, YOL014W, NOC2,
EEB1, PHO11, TIP1, ARG3, SCP160

GFP - wt vs TF mutant (indirect evidence; Jin 2008, PMID 17989363). Strain S288c. Condition: filamentous growth inducing conditions. Genes negatively regulated (1):
FLO11

RT-PCR - wt vs TF mutant (indirect evidence; Chavel 2010, PMID 20333241). Strain SIGMA1278b. Condition: wt vs DELTAsok2: total RNA was isolated from 25 ml cultures grown in YEP GAL for 8h. Genes positively regulated (1):
FLO11

GFP - wt vs TF mutant (indirect evidence; Paiva 2013, PMID 23790185). Strain S288c. Condition: Minimal medium + lactic acid (0.5%). Genes positively regulated (1):
JEN1

RT-PCR - wt vs TF mutant (indirect evidence; Chang 2013, PMID 24068973). Strain S288c. Condition: YPD. Genes positively regulated (1):
ERG28

Western blot - wt vs TF mutant (indirect evidence; Laskar 2015, PMID 25384977). Strain S288c. Condition: Cells carrying the empty vector vs the Hsp82 overexpression plasmid (SLY77), with anti-Sir2 antibodies, SC medium. Genes positively regulated (1):
SIR2

smFISH - WT vs. TF double mutant (indirect evidence; Tam 2020, PMID 32385261). Strain SK1. Condition: Exponential cells; nutrient rich conditions. Genes negatively regulated (1):
IME1

smFISH - WT vs. TF mutant (indirect evidence; Tam 2020, PMID 32385261). Strain SK1. Condition: Exponential cells; nutrient rich conditions. Genes negatively regulated (1):
IME1

smFISH - WT vs. TF triple mutant (indirect evidence; Tam 2020, PMID 32385261). Strain SK1. Condition: Exponential cells; nutrient rich conditions. Genes negatively regulated (1):
IME1

Northern blot - wt vs TF mutant (indirect evidence; Ward 1995, PMID 8524252). Strain S288c. Condition: YPD medium; mid-log phase. Genes negatively regulated (1):
GAC1

Northern blot - wt vs TF mutant (indirect evidence; Ward 1995, PMID 8524252). Strain S288c. Condition: Heat shock. Genes negatively regulated (1):
SSA3

Microarray analysis - WT vs TF Deletion (indirect evidence; Váchová 2004, PMID 15229222). Strain BY4742. Condition: Neutral phase (day 11): Giant colonies grown on GM solid agar (1% yeast extract, 3% glycerol, 2% agar, 30 mM CaCl2) at room temperature; colonies harvested at day 11, corresponding to the neutral phase. Genes negatively regulated (102):
VID24, SND3, CDC28, AGP1, PMP1, MATALPHA2, YDL124W, PSA1, STP4, CPP3, NRG1, PST1, FMP16, IPT1, STE5, YDR222W, SUR2, HXT7, HXT6, HXT3, UGO1, GRX2, CYC7, PMP2, PHM8,
GPP2, RGI1, TMN3, COM2, HSP12, PRP43, OLE1, NQM1, SCM4, FMP48, TPO2, YHB1, YHL026C, LRP1, HXT4, DBP8, COX5B, SQT1, NRE1, YJL182C, TPH3, YJR096W, ABM1, AAD10, URA1,
PIR3, MSN4, TMA19, IZH3, MAS1, RPS31, NCW2, YLR257W, YLR297W, MID2, STP3, ERO1, ADI1, HXT2, YMR153C-A, ICY1, ZRC1, HOR7, SCW10, DIA1, PDR16, CUZ1, YAF9, YNL095C, CRZ1,
ZEO1, ATG19, BRX1, UTP23, SFM1, TMC1, ECM3, RGS2, LEO1, RCN2, YOR309C, SNC2, TYE7, YOR385W, MF(ALPHA)1, SKS1, CIP1, TPO3, AQY1, BDH1, RRT1, RCR1, YRO2, HSP26, UBC4,
TDH1, YER053C-A

Microarray analysis - WT vs TF Deletion (indirect evidence; Váchová 2004, PMID 15229222). Strain BY4742. Condition: Alkali / abortive alkali phase (day 13): Giant colonies grown on GM solid agar (1% yeast extract, 3% glycerol, 2% agar, 30 mM CaCl2) at room temperature; colonies harvested at day 13, corresponding to the fully developed alkali phase in WT and the abortive alkali phase in the sok2 deletion mutant. Genes negatively regulated (70):
VID24, COS111, CHA1, AGP1, UGA4, RGT2, STP4, BAP3, PST1, IPT1, SUR2, HXT7, HXT6, HXT3, CYC7, MNN1, COM2, TOS3, RCK1, RIM8, SCW11, LEU1, YGR035C, FMP48, TPO2,
YHB1, RIE1, WSC4, HXT4, YHR095W, DSE2, BAT1, TOH1, IME1, CWP1, MSN4, SFK1, YKR040C, YCT1, TPO1, NCW2, ADI1, ICY1, ADG3, DIA1, EGT2, MET2, SLZ1, CHS1, DUG3,
MEP2, MSK1, SUN4, AQR1, MAN2, PFK27, CMK2, TMC1, YOR062C, RGS2, BAG7, GAC1, TPO4, YOR338W, YOR385W, EEB1, GLN1, TPO3, BDH2, RCR1
